Reactions and enzymes of one metabolic pathway
- L-ribulose-5-phosphate 4-epimerase (EC 5.1.3.4) [Escherichia coli K-12 araD, sgbE, ulaF; Bacillus subtilis subsp. subtilis str. 168 araD]: L-Ribulose 5-phosphate = D-xylulose 5-phosphate
   note: natural substrates
   ids: KEGG R05850; MetaCyc RIBULPEPIM-RXN; SABIO-RK 67; BRENDA BR198
- L-ribulose-5-phosphate 3-epimerase (EC 5.1.3.22) [Escherichia coli K-12 sgbU, ulaE]: L-ribulose 5-phosphate = L-xylulose 5-phosphate
   note: natural substrates
   ids: KEGG R03244; MetaCyc LXULRU5P-RXN; BRENDA BR48549
-  (EC 5.1.3);  (EC 5.3.1); L-rhamnose isomerase (EC 5.3.1.14) [Escherichia coli K-12 rhaA; Bacillus subtilis subsp. subtilis str. 168 rhaA]; D-lyxose ketol-isomerase (EC 5.3.1.15) [Bacillus subtilis subsp. subtilis str. 168 ydaE]; D-arabinose isomerase (EC 5.3.1.3) [Escherichia coli K-12 fucI]; ribose-5-phosphate isomerase (EC 5.3.1.6) [Homo sapiens RPIA; Mus musculus Rpia; Saccharomyces cerevisiae S288C RKI1; Escherichia coli K-12 rpiA, rpiB; Arabidopsis thaliana RPI1, RPI2, RPI3, RPI4]; mannose-6-phosphate isomerase (EC 5.3.1.8) [Homo sapiens MPI; Mus musculus Mpi; Saccharomyces cerevisiae S288C PMI40; Escherichia coli K-12 manA; Arabidopsis thaliana PMI1, PMI2; Bacillus subtilis subsp. subtilis str. 168 manA, gmuF, yvyI]: L-lyxose = L-xylulose
   note: natural substrates
   ids: KEGG R01906; MetaCyc LYXISOM-RXN; SABIO-RK 1961; BRENDA BS1022
- ribulokinase (EC 2.7.1.16) [Escherichia coli K-12 araB; Bacillus subtilis subsp. subtilis str. 168 araB]; L-xylulokinase (EC 2.7.1.53) [Escherichia coli K-12 lyx]: ATP + L-xylulose = ADP + L-xylulose 5-phosphate
   note: natural substrates
   ids: KEGG R01901; MetaCyc LYXK-RXN; BRENDA BR47424
Gene names in square brackets are Swiss-Prot proteins with that EC number.

Pathway: L-lyxose degradation (MetaCyc pathway; reactions matched in BKMS-react)